# E3 ubiquitin-protein ligase RNF144B (gene RNF144B, UniProt Q7Z419, HMDBP11581, locus 6p22.3); also called IBR domain-containing protein 2, RING finger protein 144B, p53-inducible RING finger protein

Organism: Homo sapiens
Type: enzyme
EC: 2.3.2.31
Location: Cytoplasm; Mitochondrion membrane; Single-pass membrane protein
General function: Involved in zinc ion binding
Specific function: E3 ubiquitin-protein ligase which accepts ubiquitin from E2 ubiquitin-conjugating enzymes UBE2L3 and UBE2L6 in the form of a thioester and then directly transfers the ubiquitin to targeted substrates such as LCMT2, thereby promoting their degradation. Induces apoptosis via a TP53/p53-dependent but caspase-independent mechanism. However, its overexpression also produces a decrease of the ubiquitin-dependent stability of BAX, a pro-apoptotic protein, ultimately leading to protection of cell death; But, it is not an anti-apoptotic protein per se
Domains: IBR (PF01485)

## Associated metabolites
Adenosine monophosphate; Pyrophosphate; Adenosine triphosphate; Phosphate

## Gene Ontology
Function: cation binding; metal ion binding; binding; transition metal ion binding; zinc ion binding; ion binding; protein binding

## References
PMID 14574404, PMID 14702039, PMID 15489334, PMID 17974005, PMID 16427630, PMID 12853982, PMID 20300062